# TERB1
Type: protein
Organism: Homo sapiens
Identifier: Q8NA31
Protein name: Telomere repeats-binding bouquet formation protein 1

Curated causal relations that act on it:
1. SUN1 (SUN domain-containing protein 1) up-regulates the activity of TERB1 by binding; acting in LINC complex; target in TTM complex.
  Evidence (PMID 33015044; Homo sapiens, HEK-293 cell): In this study, we found that SUN1 not only interacted with TERB1 but also interacted with MAJIN, and the interaction of SUN1 with MAJIN is stronger than TERB1. We also found that SUN1 interacted with SPDYA, an activator of CDK2.   It will be of great interest to test this hypothesis to fully understand the mechanisms of stable telomere–NE connection and telomere movement along the NE driven by the LINC complex.